Type: synthetic organic, approved drug

Targets:
- epidermal growth factor receptor [EGFR] (inhibitor, inhibition; pIC50 9.4; human)
- erb-b2 receptor tyrosine kinase 2 [ERBB2] (inhibitor, inhibition; pIC50 7.9; human)

Ligand: mifanertinib